ModelSEED biochemistry: compounds

1-Isomangostin (cpd06961): formula C24H25O6, charge -1, mass 410.0; SMILES COc1c(O)cc2oc3cc([O-])c4c(c3c(=O)c2c1C=CC(C)C)OC(C)(C)CC4; InChIKey KUFVOTHPWDQTEP-UHFFFAOYSA-M; KEGG C10071
6-Hydroxyluteolin (cpd06962): formula C15H9O7, charge -1, mass 301.0; SMILES O=c1cc(-c2ccc(O)c(O)c2)oc2cc([O-])c(O)c(O)c12; InChIKey VYAKIUWQLHRZGK-UHFFFAOYSA-M; synonyms 5,6,7,3',4'-Pentahydroxyflavone; KEGG C10072
Jacareubin (cpd06964): formula C18H13O6, charge -1, mass 326.0; SMILES CC1(C)C=Cc2c(cc3oc4c(O)c([O-])ccc4c(=O)c3c2O)O1; InChIKey UCLUVPCGXYTYEK-UHFFFAOYSA-M; KEGG C10074
Lancerin (cpd06965): formula C19H17O10, charge -1, mass 405.0; SMILES O=c1c2cc(O)ccc2oc2c([C@@H]3O[C@H](CO)[C@@H](O)[C@H](O)[C@H]3O)c([O-])cc(O)c12; InChIKey JUZGXATTXYZBGK-HBVDJMOISA-M; synonyms 4-C-Glucosyl-1,3,7-trihydroxyxanthone; KEGG C10075
Macluraxanthone (cpd06966): formula C23H22O6, charge 0, mass 394.0; SMILES C=CC(C)(C)c1c2c(c(O)c3c(=O)c4ccc(O)c(O)c4oc13)C=CC(C)(C)O2; InChIKey XRVLGJCHUWXTDX-UHFFFAOYSA-N; synonyms 3-Hydroxyblancoxanthone; KEGG C10076
Chinomin (cpd06967): formula C19H16O11, charge -2, mass 420.0; SMILES O=c1c2cc(O)c([O-])cc2oc2cc([O-])c([C@@H]3O[C@H](CO)[C@@H](O)[C@H](O)[C@H]3O)c(O)c12; InChIKey AEDDIBAIWPIIBD-ZJKJAXBQSA-L; synonyms (1S)-1,5-anhydro-1-(1,3,6,7-tetrahydroxy-9-oxo-9H-xanthen-2-yl)-D-glucitol; 2-beta-D-glucopyranosyl-1,3,6,7-tetrahydroxy-9H-xanthen-9-one; Mangiferin; alpizarin; aphloiol; chinonin; hedysarid; mangiferin; KEGG C10077; MetaCyc CPD-25755
Hypolaetin (cpd06968): formula C15H9O7, charge -1, mass 301.0; SMILES O=c1cc(-c2ccc(O)c(O)c2)oc2c(O)c([O-])cc(O)c12; InChIKey ASOIXDIITRKTOX-UHFFFAOYSA-M; synonyms 5,7,8,3',4'-pentahydroxyflavone; 8-Hydroxyluteolin; 8-hydroxy-luteolin; hypotaetin; KEGG C10078; MetaCyc CPD-16763; reaction: NADPH + O2 + H+ + Luteolin => H2O + NADP + Hypolaetin (rxn45937)
Isoetin (cpd06969): formula C15H9O7, charge -1, mass 302.0; SMILES O=c1cc(-c2cc(O)c(O)cc2O)oc2cc([O-])cc(O)c12; InChIKey DSNIERNBMAVNJI-UHFFFAOYSA-M; synonyms 5,7,2',4',5'-Pentahydroxyflavone; KEGG C10079
Mangostin (cpd06970): formula C24H26O6, charge 0, mass 410.0; SMILES COc1c(O)cc2oc3cc(O)c(CC=C(C)C)c(O)c3c(=O)c2c1CC=C(C)C; InChIKey GNRIZKKCNOBBMO-UHFFFAOYSA-N; KEGG C10080
Mesuaxanthone A (cpd06971): formula C14H10O5, charge 0, mass 258.0; SMILES COc1cc(O)c2c(=O)c3cccc(O)c3oc2c1; InChIKey IQIGECASJMDDMD-UHFFFAOYSA-N; synonyms 1,5-Dihydroxy-3-methoxyxanthone; KEGG C10081
Mesuaxanthone B (cpd06972): formula C13H7O5, charge -1, mass 244.0; SMILES O=c1c2ccc([O-])c(O)c2oc2cccc(O)c12; InChIKey QVQLOWQNIFSVLU-UHFFFAOYSA-M; synonyms 1,5,6-Trihydroxyxanthone; KEGG C10082
2-O-Methylswertianin (cpd06973): formula C15H12O6, charge 0, mass 288.0; SMILES COc1cc(O)c2c(=O)c3c(O)c(OC)ccc3oc2c1; InChIKey PUECEVJMPDNNHT-UHFFFAOYSA-N; synonyms 1,8-Dihydroxy-2,6-dimethoxyxanthone; KEGG C10083
Morellin (cpd06975): formula C33H36O7, charge 0, mass 544.0; SMILES CC(C)=CCc1c2c(c(O)c3c1O[C@]14C(=C[C@@H]5CC1C(C)(C)OC4(C/C=C(/C)C=O)C5=O)C3=O)C=CC(C)(C)O2; InChIKey COQAPWLZSHQTKA-BUZUJXMISA-N; KEGG C10085
Norathyriol (cpd06976): formula C13H6O6, charge -2, mass 259.0; SMILES O=c1c2cc(O)c([O-])cc2oc2cc([O-])cc(O)c12; InChIKey ZHTQCPCDXKMMLU-UHFFFAOYSA-L; synonyms 1,3,6,7-Tetrahydroxyxanthone; 1,3,6,7-tetrahydroxyxanthone; KEGG C10086; MetaCyc CPD-6884; reaction: NADPH + O2 + Gentisein => H2O + NADP + Norathyriol (rxn24301)
Norlichexanthone (cpd06977): formula C14H10O5, charge 0, mass 258.0; SMILES Cc1cc(O)cc2oc3cc(O)cc(O)c3c(=O)c12; InChIKey AQZHBCDRWFMXIN-UHFFFAOYSA-N; synonyms 1,3,6-Trihydroxy-8-methyl-9H-xanthen-9-one; 1,3,6-trihydroxy-8-methyl-9H-xanthen-9-one; KEGG C10087; MetaCyc CPD-17790; reaction: 2-(2,4-dihydroxy-6-methylbenzoyl)benzene-1,3,5-triol => H2O + 2 H+ + Norlichexanthone (rxn41659)
Norswertianin (cpd06978): formula C13H8O6, charge 0, mass 260.0; SMILES O=c1c2c(O)cc(O)cc2oc2ccc(O)c(O)c12; InChIKey RVOUOPDWADMVBA-UHFFFAOYSA-N; synonyms 1,2,6,8-Tetrahydroxyxanthone; KEGG C10088
Norswertianolin (cpd06979): formula C19H18O11, charge 0, mass 422.0; SMILES O=c1c2c(O)cc(O)cc2oc2c(O)ccc(O[C@@H]3O[C@H](CO)[C@@H](O)[C@H](O)[C@H]3O)c12; InChIKey MYWLBRTZOYHDOU-FJMCMGCSSA-N; KEGG C10089
Psorospermin (cpd06980): formula C19H16O6, charge 0, mass 340.0; SMILES COc1cc2c(c3oc4c(O)cccc4c(=O)c13)C[C@H]([C@@]1(C)CO1)O2; InChIKey BBNDPXOGORGETN-AUUYWEPGSA-N; KEGG C10090
Swerchirin (cpd06981): formula C15H12O6, charge 0, mass 288.0; SMILES COc1cc(O)c2c(=O)c3c(O)ccc(OC)c3oc2c1; InChIKey GNSHHHWDGOHNPC-UHFFFAOYSA-N; synonyms 3,5-Dimethoxy-1,8-dihydroxyxanthone; 5-O-Methylbellidifolin; KEGG C10091
Swertianin (cpd06982): formula C14H10O6, charge 0, mass 274.0; SMILES COc1cc(O)c2c(=O)c3c(O)c(O)ccc3oc2c1; InChIKey BDBVOZGRVBXANN-UHFFFAOYSA-N; synonyms 1,2,8-Trihydroxy-6-methoxyxanthone; KEGG C10092
Swertianolin (cpd06983): formula C20H20O11, charge 0, mass 436.0; SMILES COc1cc(O)c2c(=O)c3c(O[C@@H]4O[C@H](CO)[C@@H](O)[C@H](O)[C@H]4O)ccc(O)c3oc2c1; InChIKey XMVBNLMKPMPWAX-DIKOWXHZSA-N; synonyms Bellidifolin-8-O-glucoside; KEGG C10093
Tripteroside (cpd06985): formula C19H17O11, charge -1, mass 422.0; SMILES O=c1c2cc(O)c(O[C@@H]3O[C@H](CO)[C@@H](O)[C@H](O)[C@H]3O)cc2oc2cc([O-])cc(O)c12; InChIKey DSJIWZUDANJKCU-LQDZTQBFSA-M; synonyms Norathyriol-6-O-beta-D-glucoside; KEGG C10095
Isoscutellarein (cpd06986): formula C15H9O6, charge -1, mass 285.0; SMILES O=c1cc(-c2ccc(O)cc2)oc2c(O)c([O-])cc(O)c12; InChIKey NXHQVROAKYDSNW-UHFFFAOYSA-M; synonyms 8-Hydroxyapigenin; KEGG C10097
Kuwanone G (cpd06988): formula C40H35O11, charge -1, mass 692.0; SMILES CC(C)=CCc1c(-c2ccc(O)cc2O)oc2c([C@H]3C=C(C)C[C@@H](c4ccc(O)cc4O)[C@@H]3C(=O)c3ccc(O)cc3O)c([O-])cc(O)c2c1=O; InChIKey APPXYONGBIXGRO-AIQWNVMPSA-M; KEGG C10099
Kuwanone H (cpd06989): formula C45H43O11, charge -1, mass 760.0; SMILES CC(C)=CCc1c(O)ccc(C(=O)[C@@H]2[C@@H](c3c([O-])cc(O)c4c(=O)c(CC=C(C)C)c(-c5ccc(O)cc5O)oc34)C=C(C)C[C@H]2c2ccc(O)cc2O)c1O; InChIKey DKBPTKFKCCNXNH-QXGWMLRCSA-M; KEGG C10100
Lucenin-2 (cpd06991): formula C27H28O16, charge -2, mass 609.0; SMILES O=c1cc(-c2ccc(O)c(O)c2)oc2c([C@@H]3O[C@H](CO)[C@@H](O)[C@H](O)[C@H]3O)c([O-])c([C@@H]3O[C@H](CO)[C@@H](O)[C@H](O)[C@H]3O)c([O-])c12; InChIKey ZLPSOQFIIQIIAX-VQVVXJKKSA-L; synonyms Luteolin 6,8-di-C-glucoside; KEGG C10102
Luteolin 7-O-(6''-malonylglucoside) (cpd06992): formula C24H21O14, charge -1, mass 533.0; SMILES O=C([O-])CC(=O)OC[C@H]1O[C@@H](Oc2cc(O)c3c(=O)cc(-c4ccc(O)c(O)c4)oc3c2)[C@H](O)[C@@H](O)[C@@H]1O; InChIKey RNDGJCZQVKFBPI-ASDZUOGYSA-M; KEGG C10103
6-Methoxyluteolin 7-rhamnoside (cpd06993): formula C22H21O11, charge -1, mass 462.0; SMILES COc1c(O[C@@H]2O[C@@H](C)[C@H](O)[C@@H](O)[C@H]2O)cc2oc(-c3ccc(O)c(O)c3)cc(=O)c2c1[O-]; InChIKey UXCXDWDJBSJZOU-CKPDRDNLSA-M; KEGG C10104
Morin (cpd06994): formula C15H8O7, charge -2, mass 301.0; SMILES O=c1c(O)c(-c2ccc(O)cc2O)oc2cc([O-])cc([O-])c12; InChIKey YXOLAZRVSSWPPT-UHFFFAOYSA-L; synonyms 2',3,4',5,7-pentahydroxyflavone; 3,5,7,2',4'-Pentahydroxyflavone; C.I.Natural Yellow 8; KEGG C10105; MetaCyc CPD-19531
Morusin (cpd06995): formula C25H24O6, charge 0, mass 420.0; SMILES CC(C)=CCc1c(-c2ccc(O)cc2O)oc2c3c(cc(O)c2c1=O)OC(C)(C)C=C3; InChIKey XFFOMNJIDRDDLQ-UHFFFAOYSA-N; KEGG C10106
Neocarlinoside (cpd06998): formula C26H26O15, charge -2, mass 579.0; SMILES O=c1cc(-c2ccc(O)c(O)c2)oc2c([C@H]3OC[C@H](O)[C@H](O)[C@H]3O)c([O-])c([C@@H]3O[C@H](CO)[C@@H](O)[C@H](O)[C@H]3O)c([O-])c12; InChIKey XBGYTZHKGMCEGE-LQYCTPBQSA-L; KEGG C10109
Neoschaftoside (cpd06999): formula C26H26O14, charge -2, mass 563.0; SMILES O=c1cc(-c2ccc(O)cc2)oc2c([C@H]3OC[C@H](O)[C@H](O)[C@H]3O)c([O-])c([C@@H]3O[C@H](CO)[C@@H](O)[C@H](O)[C@H]3O)c([O-])c12; InChIKey MMDUKUSNQNWVET-LQYCTPBQSA-L; KEGG C10110
Nobiletin (cpd07001): formula C21H22O8, charge 0, mass 402.0; SMILES COc1ccc(-c2cc(=O)c3c(OC)c(OC)c(OC)c(OC)c3o2)cc1OC; InChIKey MRIAQLRQZPPODS-UHFFFAOYSA-N; synonyms 5,6,7,8,3',4'-Hexamethoxyflavone; Hexamethoxyflavone; KEGG C10112
Norwogonin (cpd07002): formula C15H9O5, charge -1, mass 269.0; SMILES O=c1cc(-c2ccccc2)oc2c(O)c([O-])cc(O)c12; InChIKey ZFKKRRMUPBBYRS-UHFFFAOYSA-M; synonyms 5,7,8-Trihydroxyflavone; KEGG C10113
Oxyayanin A (cpd07004): formula C18H16O8, charge 0, mass 360.0; SMILES COc1cc(O)c2c(=O)c(OC)c(-c3cc(O)c(OC)cc3O)oc2c1; InChIKey KGJTXYKKHKRNIM-UHFFFAOYSA-N; synonyms Oxyanin A; KEGG C10115
Pachypodol (cpd07006): formula C18H16O7, charge 0, mass 344.0; SMILES COc1cc(O)c2c(=O)c(OC)c(-c3ccc(O)c(OC)c3)oc2c1; InChIKey KQFUXLQBMQGNRT-UHFFFAOYSA-N; synonyms Quercetin 3,7,3'-trimethyl ether; KEGG C10117
Pedalitin (cpd07008): formula C16H11O7, charge -1, mass 316.0; SMILES COc1cc2oc(-c3ccc(O)c(O)c3)cc(=O)c2c([O-])c1O; InChIKey QWUHUBDKQQPMQG-UHFFFAOYSA-M; synonyms 3',4',5,6-Tetrahydroxy-7-methoxyflavone; KEGG C10119
Pinoquercetin (cpd07009): formula C16H10O7, charge -2, mass 315.0; SMILES Cc1c([O-])cc2oc(-c3ccc(O)c(O)c3)c(O)c(=O)c2c1[O-]; InChIKey DTFXGVGIKNSCQQ-UHFFFAOYSA-L; synonyms 6-C-Methylquercetin; KEGG C10120
Primetin (cpd07010): formula C15H9O4, charge -1, mass 254.0; SMILES O=c1cc(-c2ccccc2)oc2c(O)ccc([O-])c12; InChIKey KYLWJAUHHPTDDH-UHFFFAOYSA-M; synonyms 5,8-Dihydroxyflavone; KEGG C10121
Adenocarpine (cpd07012): formula C19H25N2O, charge 1, mass 296.0; SMILES O=C(/C=C/c1ccccc1)N1C=C([C@@H]2CCCC[NH2+]2)CCC1; InChIKey XNURMNJHFKSULV-DXRVJIQQSA-O; KEGG C10123
Alexine (cpd07013): formula C8H15NO4, charge 0, mass 189.0; SMILES OC[C@@H]1[C@@H](O)[C@H](O)[C@@H]2[C@@H](O)CCN21; InChIKey AIQMLBKBQCVDEY-DWOUCZDBSA-N; KEGG C10124
Ammodendrine (cpd07014): formula C12H21N2O, charge 1, mass 208.0; SMILES CC(=O)N1C=C([C@H]2CCCC[NH2+]2)CCC1; InChIKey APKLQIQRPUDADG-GFCCVEGCSA-O; synonyms Spherocarpine; KEGG C10125
Anibine (cpd07016): formula C11H9NO3, charge 0, mass 203.0; SMILES COc1cc(-c2cccnc2)oc(=O)c1; InChIKey WOOQLVPKDONBEX-UHFFFAOYSA-N; KEGG C10127
Arecaidine (cpd07017): formula C7H11NO2, charge 0, mass 140.0; SMILES C[NH+]1CCC=C(C(=O)[O-])C1; InChIKey DNJFTXKSFAMXQF-UHFFFAOYSA-N; KEGG C10128
Arecoline (cpd07018): formula C8H14NO2, charge 1, mass 155.0; SMILES COC(=O)C1=CCC[NH+](C)C1; InChIKey HJJPJSXJAXAIPN-UHFFFAOYSA-O; KEGG C10129
Astrocasine (cpd07019): formula C20H27N2O, charge 1, mass 310.0; SMILES C[NH+]1CCCC[C@@H]1[C@H]1CC[C@@H]2c3ccccc3C=CC(=O)N2C1; InChIKey SYCAKKSJEGVPOL-QXAKKESOSA-O; KEGG C10130
Astrophylline (cpd07020): formula C19H27N2O, charge 1, mass 298.0; SMILES O=C(/C=C\c1ccccc1)N1CCC[C@@H]([C@@H]2CCCC[NH2+]2)C1; InChIKey XIZYLQMCWHMQNP-ZHJNCLIFSA-O; KEGG C10131
Australine (cpd07021): formula C8H15NO4, charge 0, mass 189.0; SMILES OC[C@@H]1[C@@H](O)[C@H](O)[C@H]2[C@@H](O)CCN21; InChIKey AIQMLBKBQCVDEY-OZRXBMAMSA-N; KEGG C10132
Brunfelsamidine (cpd07022): formula C5H8N3, charge 1, mass 110.0; SMILES NC(=[NH2+])c1cc[nH]c1; InChIKey XVEVWOAHSYZRQE-UHFFFAOYSA-O; KEGG C10133
Buchananine (cpd07023): formula C12H15NO7, charge 0, mass 285.0; SMILES O=C(OC[C@H]1O[C@H](O)[C@H](O)[C@@H](O)[C@@H]1O)c1cccnc1; InChIKey ASJDJBXXEHTEBW-GPTQDWHKSA-N; KEGG C10134
Carpaine (cpd07024): formula C28H52N2O4, charge 2, mass 478.0; SMILES C[C@@H]1[NH2+][C@@H]2CCCCCCCC(=O)O[C@H]3CC[C@@H](CCCCCCCC(=O)O[C@H]1CC2)[NH2+][C@@H]3C; InChIKey AMSCMASJCYVAIF-HIBKZIAOSA-P; KEGG C10135
Cassine (cpd07025): formula C18H36NO2, charge 1, mass 297.0; SMILES CC(=O)CCCCCCCCCC[C@H]1CC[C@@H](O)[C@@H](C)[NH2+]1; InChIKey QPRMGHKASRLPJP-FGTMMUONSA-O; KEGG C10136
Codonopsine (cpd07026): formula C14H22NO4, charge 1, mass 267.0; SMILES COc1ccc([C@@H]2[C@@H](O)[C@H](O)[C@@H](C)[NH+]2C)cc1OC; InChIKey WCNPJVPXLWJQIR-HKSFMPNISA-O; KEGG C10137
Cryptophorine (cpd07028): formula C17H28NO, charge 1, mass 261.0; SMILES CC/C=C/C=C/C=C/C=C/[C@@H]1CC[C@H](O)[C@H](C)[NH+]1C; InChIKey UIYRNLNPZZABGX-JSWQWYJJSA-O; KEGG C10139
Cucurbitine (cpd07029): formula C5H10N2O2, charge 0, mass 129.0; SMILES N[C@]1(C(=O)[O-])CC[NH2+]C1; InChIKey DWAKXSZUASEUHH-RXMQYKEDSA-N; KEGG C10140
DMJ (cpd07030): formula C6H14NO4, charge 1, mass 163.0; SMILES OC[C@H]1[NH2+]C[C@@H](O)[C@@H](O)[C@@H]1O; InChIKey LXBIFEVIBLOUGU-KVTDHHQDSA-O; synonyms 1-deoxymannojirimycin; Deoxymannojirimycin; deoxymannojirimycin; KEGG C10141; MetaCyc CPD-16891